# Holo-TFIIH complex
KEGG module M00290
Type: Structural complex Pathway ko03420 Brite ko03021 ko03400 Reference module
This entry has been withdrawn from the current release.

## Required orthologs, block by block
1) complex of transcription initiation factor TFIIH subunit 1 (TFIIH1, GTF2H1, K03141) + transcription initiation factor TFIIH subunit 2 (TFIIH2, GTF2H2, K03142) + transcription initiation factor TFIIH subunit 3 (TFIIH3, GTF2H3, K03143) + transcription initiation factor TFIIH subunit 4 (TFIIH4, GTF2H4, K03144) + DNA excision repair protein ERCC-3 (ERCC3, XPB, K10843) + DNA excision repair protein ERCC-2 (ERCC2, XPD, K10844) + TFIIH basal transcription factor complex TTD-A subunit (TTDA, GTF2H5, K10845) + cyclin-dependent kinase 7 (CDK7, K02202) + cyclin H (CCNH, K06634) + CDK-activating kinase assembly factor MAT1 (MNAT1, K10842) Genes: human GTF2H1, GTF2H2, GTF2H2C, GTF2H2C_2, GTF2H3, GTF2H4, ERCC3, ERCC2, GTF2H5, CDK7, CCNH, MNAT1; budding yeast TFB1, SSL1, TFB4, TFB2, SSL2, RAD3, TFB5, KIN28, CCL1, TFB3; Arabidopsis AT1G55750, AT3G61420, GTF2H2, AT1G18340, AT4G17020, XPB2, XPB1, UVH6, AT1G12400, AT1G62886, CDKD1;3, CAK4, CDKD1;1, CYCH;1, AT4G30820.

## Logical definition
K03141+K03142+K03143+K03144+K10843+K10844+K10845+K02202+K06634+K10842
